Proposed model for progesterone and retinoid action in endometrium and endometriosis
Progesterone Action in Endometrial Cancer, Endometriosis, Uterine Fibroids, and Breast Cancer. J. Julie Kim, et al. Endocr Rev. 2013 Feb;34(1):130-162. PMC3565104, F4

Proposed model for progesterone and retinoid action in endometrium and endometriosis. The deficient genes and pathways in endometriosis compared with normal endometrium were indicated using arrows and dotted lines. In endometrium, progesterone action is mediated by PR in stromal cells. Blood vessels that transport progesterone (P4) are adjacent to stromal cells. Stromal PR activated by circulating P4 produces a number of paracrine factors including RA. RA and other paracrine factors stimulate differentiation and oppose estradiol (E2)-dependent proliferation in neighboring epithelial cells. Moreover, RA stimulates the enzyme, HSD17B2, which converts biologically active E2 to estrogenically weak estrone (E1). On the other hand, significantly lower stromal PR expression causes deficient formation of RA and other paracrine factors. Consequently, epithelial cells differentiate poorly and do not express HSD17B2, leading to accumulation of E2. The mechanisms for retinoid transport between these two cell types are not well understood. STRA6 in endometrial stromal cells serve as a receptor for the uptake of RBP-bound retinol from the circulation. Retinol is converted to RA, which is then transported to nuclear RARs by the shuttling protein named cellular RA binding protein-2 (CRABP2). RA-RAR enhances differentiation and apoptosis in endometrial stromal cells. PR, in a ligand-independent fashion, induces stromal STRA6 and CRABP2. Deficiency of PR, STRA6, and CRABP2 disrupts this pathway in endometriosis. Moreover, expression of the RA-metabolizing enzymes CYP26B1 and CYP26A1 in stromal and epithelial compartments are perturbed in endometriosis. 4OH-RA, 4-Hydroxy-RA.

Text mining of the figure suggests these Homo sapiens genes: HSD17B2, CYP26A1, CRABP2, STRA6
